Dikicioglu2018 - Genome-scale metabolic model of Saccharomyces cerevisiae including comprehensive iron metabolism network (BioModels MODEL1709260000): Fatty acid elongation
Organism: Saccharomyces cerevisiae S288C
6 reactions and 3 genes.
The model assigns no subsystems; reactions are grouped by the KEGG pathway of their KEGG reaction, so a group may be only a fragment of its pathway.

reaction | equation | compartment | EC | gene rule | PMID
r_0057: 3-hydroxyacyl-CoA dehydrogenase (3-oxotetradecanoyl-CoA) | (S)-3-hydroxytetradecanoyl-CoA + NAD → 3-oxotetradecanoyl-CoA + H+ + NADH | peroxisome | - | FOX2 [YKR009C] | -
r_0105: acetyl-CoA C-acyltransferase (lauroyl-CoA) | 3-oxotetradecanoyl-CoA + coenzyme A → acetyl-CoA + lauroyl-CoA | peroxisome | - | POT1 [YIL160C] | -
r_0102: acetyl-CoA C-acyltransferase (myristoyl-CoA) | 3-oxopalmitoyl-CoA + coenzyme A → acetyl-CoA + myristoyl-CoA | peroxisome | - | POT1 [YIL160C] | -
r_0106: acetyl-CoA C-acyltransferase (octanoyl-CoA) | 3-oxodecanoyl-CoA + coenzyme A → acetyl-CoA + octanoyl-CoA | peroxisome | - | POT1 [YIL160C] | -
r_0107: acetyl-CoA C-acyltransferase (decanoyl-CoA) | 3-oxolauroyl-CoA + coenzyme A → acetyl-CoA + decanoyl-CoA | peroxisome | - | POT1 [YIL160C] | -
r_0847: peroxisomal acyl-CoA thioesterase | H2O + palmitoyl-CoA → coenzyme A + H+ + palmitate | peroxisome | - | TES1 [YJR019C] | 10092594